Pathway: pentose phosphate pathway
Organism: Escherichia coli O9:H4 (strain HS)

Class: Carbohydrate degradation

Sub-pathway: D-ribose 5-phosphate from D-ribulose 5-phosphate (non-oxidative stage)
Step 1 of 1: Ribose-5-phosphate isomerase A, gene rpiA (EcHS_A3072), UniProt A8A454, EC 5.3.1.6
  aldehydo-D-ribose 5-phosphate = D-ribulose 5-phosphate [RHEA:14657]
  Evidence for the pathway: by sequence model

Sub-pathway: D-ribulose 5-phosphate from D-glucose 6-phosphate (oxidative stage)
Step 2 of 3: 6-phosphogluconolactonase, gene pgl (EcHS_A0821), UniProt A7ZY23, EC 3.1.1.31
  6-phospho-D-glucono-1,5-lactone + H2O = 6-phospho-D-gluconate + H(+) [RHEA:12556]
  Function: Catalyzes the hydrolysis of 6-phosphogluconolactone to 6-phosphogluconate.
  Evidence for the pathway: by sequence model
